Organism: Escherichia coli K-12 MG1655
General function: transcriptional attenuation

## Gene Ontology
Function: branched-chain amino acid biosynthetic process; transcriptional attenuation

Protein: IlvGMEDA operon leader peptide (ilvL, b3766, UniProt P62522)